Fludiazepam (JP19/INN)
KEGG drug D01354
Also called: Erispan (TN)

Properties:
- Formula: C16H12ClFN2O
- Exact mass: 302.0622
- Mol weight: 302.73

Efficacy:
- Antianxiety, Minor tranquilizer

Pathways of the targets:
- Neuroactive ligand-receptor interaction (hsa04080)
- GABAergic synapse (hsa04727)

Class:
- Neuropsychiatric agent
- DG01567  GABA-A receptor agonist
- DG01914  Anxiolytics, benzodiazepine derivatives

Classification:
- Anatomical Therapeutic Chemical (ATC) classification > N NERVOUS SYSTEM > N05 PSYCHOLEPTICS > N05B ANXIOLYTICS > N05BA Benzodiazepine derivatives > N05BA17 Fludiazepam
- Drug groups > Neuropsychiatric agent > DG01567  GABA-A receptor agonist
- Drug groups > Neuropsychiatric agent > DG01914  Anxiolytics, benzodiazepine derivatives
- Target-based classification of drugs > Ion channels > Ligand-gated ion channels > GABA (ionotropic) > GABR
- Drugs listed in the Japanese Pharmacopoeia > Chemicals
- Narcotics and psychotropics in Japan [br08308.html] > Psychotropics by Cabinet order Article 3 (78 substances)

Comment:
- Benzodiazepine derivative
- ATC code: N05BA17

Cross-references:
- CAS: 3900-31-0
- PubChem: 7848417
- ChEBI: 31618
- LigandBox: D01354
- NIKKAJI: J3.410J
